Organism: Homo sapiens
Cofactors: Pyridoxal 5'-phosphate
EC: 4.4.1.1
Copies in the complex: 4

Function:
Catalyzes the last step in the trans-sulfuration pathway from methionine to cysteine. Has broad substrate specificity. Converts cystathionine to cysteine, ammonia and 2-oxobutanoate. Converts two cysteine molecules to lanthionine and hydrogen sulfide. Can also accept homocysteine as substrate. Specificity depends on the levels of the endogenous substrates. Generates the endogenous signaling molecule hydrogen sulfide (H2S), and so contributes to the regulation of blood pressure. Acts as a cysteine-protein sulfhydrase by mediating sulfhydration of target proteins: sulfhydration consists of converting -SH groups into -SSH on specific cysteine residues of target proteins such as GAPDH, PTPN1 and NF-kappa-B subunit RELA, thereby regulating their function.

Reactions catalysed:
L-Cysteine + Water => Hydrogen sulfide + Pyruvic acid + Ammonia
Selenocystathionine + Water => Selenocysteine + Ammonia + 2-Ketobutyric acid
L-Cystathionine + Water => L-Cysteine + 2-Ketobutyric acid + Ammonia
L-Cystathionine + Water => L-Cysteine + 2-Ketobutyric acid
Se-Methylselenocysteine => methylselenol

Enzyme or complex: Cystathionine gamma-lyase (CTH, UniProt P32929)